Reaction: GDP (MNXM1103285) + IV2Fuc-nLc4Cer (MNXM735737) = a beta-D-Gal-(1->3)-beta-D-GlcNAc-(1->3)-beta-D-Gal-(1->4)-beta-D-Glc-(1<->1')-Cer(d18:1(4E)) (MNXM1103929) + GDP-L-fucose (MNXM1106004)
Not balanced or not checked.
Compounds:
- GDP (MNXM1103285; chebi:58189), C10H12N5O11P2, charge -3, SMILES NC1=NC2=C(N=CN2[C@@H]2O[C@H](COP(=O)([O-])OP(=O)([O-])[O-])[C@@H](O)[C@H]2O)C(=O)N1
- IV2Fuc-nLc4Cer (MNXM735737; seedM:cpd21543)
- a beta-D-Gal-(1->3)-beta-D-GlcNAc-(1->3)-beta-D-Gal-(1->4)-beta-D-Glc-(1<->1')-Cer(d18:1(4E)) (MNXM1103929; chebi:17292), C45H79N2O23*, charge 0, SMILES [*]C(=O)N[C@@H](CO[C@@H]1O[C@H](CO)[C@@H](O[C@@H]2O[C@H](CO)[C@H](O)[C@H](O[C@@H]3O[C@H](CO)[C@@H](O)[C@H](O[C@@H]4O[C@H](CO)[C@H](O)[C@H](O)[C@H]4O)[C@H]3NC(C)=O)[C@H]2O)[C@H](O)[C@H]1O)[C@H](O)/C=C/CCCCCCCCCCCCC
- GDP-L-fucose (MNXM1106004; seedM:cpd00272), C16H23N5O15P2, charge -2, SMILES C[C@@H]1O[C@@H](OP(=O)([O-])OP(=O)([O-])OC[C@H]2O[C@@H](N3C=NC4=C3N=C(N)NC4=O)[C@H](O)[C@@H]2O)[C@@H](O)[C@H](O)[C@@H]1O

The same reaction in each source database:
- ModelSEED: GDP-L-fucose + Lc4Cer = GDP + IV2Fuc-nLc4Cer

Names: galactoside 2-alpha-L-fucosyltransferase / xyloglucan alpha-(1,2)-fucosyltransferase (FUT1) (FT1); R_R06024_c; type 1 galactoside alpha-(1,2)-fucosyltransferase
EC numbers: 2.4.1.69 (type 1 galactoside alpha-(1,2)-fucosyltransferase)
Source identifiers: ModelSEED rxn31293
MetaNetX MNXR179729
